CHERP: innate immunity interactions
Curated in InnateDB. Organism: Homo sapiens.

- BMI1 physically associates with CHERP (physical association). coimmunoprecipitation, epithelial cell, prostate gland, PMID 24457600